Organism: Danio rerio

Components:
nlrp1 (NACHT, LRR and PYD domains-containing protein 1 homolog, UniProt A0A386CAB9)
caspb (Caspase b, UniProt Q504J1)
caspa (Caspase a, UniProt Q9I9L7)
pycard (Apoptosis-associated speck-like protein containing a CARD, UniProt Q9I9N6)

EC: 3.4.22.58
Evidence: biological system reconstruction evidence based on inference from background scientific knowledge used in manual assertion (ECO:0005547); intact:EBI-6374178
References: PMID 30150286, PMID 12464617

Complex: NLRP1 inflammasome, variant 2
Complex Portal accession: CPX-4948

A pro-inflammatory thiol protease complex that assembles in the cytosol in response to pathogens and other damage-associated signals and play critical roles in innate immunity and inflammation. Activating platform for caspa and caspb through proximity-induced self-cleavage in ATP-dependent reactions. Pro-caspa is preferentially recruited and then activated. . Activated caspa (CPX-4947) causes the initial cleavage of pro-il1b (E0WCW4), the first step in the activation process of this protein. This is followed by the recruitment of caspb, which is activated and further cleaves il1b resulting in il1b maturation and secretion in the extracellular milieu.

Properties: NLRP1 infammasomes are composed of the signal sensor nlrp1, and the adapter pycard (asc), which recruit effector proinflammatory caspases caspa and/or caspb. The FIIND (domain with function to find) region in nlrp1 is involved in homomerization and autocatalytic cleavage in this region occurs constitutively, prior to activation signals. Once cleaved, N- and C-terminal products remain associated. Nlrp1 binds the pyrin domain (PYD) of the subunit pycard with its N-terminal PYD. In turn, pycard links pro-caspa and pro-caspb to the complex via CARD-CARD interactions. The interaction between nlrp1 and pycard is required for the sequential recruitment of caspa and then caspb. Caspa is preferentially recruited first (CPX-4947) and this is followed by the recruitment of caspb.

Gene Ontology: endopeptidase activator activity (GO:0061133); cysteine-type endopeptidase activity (GO:0004197); pattern recognition receptor signaling pathway (GO:0002221); positive regulation of interleukin-1 beta production (GO:0032731); positive regulation of inflammatory response (GO:0050729); NLRP1 inflammasome complex (GO:0072558); cytoplasm (GO:0005737)